ent-2alpha-Hydroxyisokaurene (cpd21379) in ModelSEED biochemistry

formula C20H32O, charge 0, mass 288.0; SMILES CC1=C[C@@]23CC[C@@H]4C(C)(C)C[C@@H](O)C[C@@]4(C)[C@@H]2CC[C@@H]1C3; InChIKey KMRGROLDAASNIW-JGFIGGHZSA-N

Synonyms: 2beta-hydroxy-ent-isokaurene; ent-isokauren-2alpha-ol

KEGG C20146; MetaCyc CPD-13920

Formed in:
- NADPH + O2 + H+ + ent-Isokaurene => H2O + NADP + ent-2alpha-Hydroxyisokaurene (rxn16702, EC 1.14.13.143)
Consumed in:
- ent-2alpha-Hydroxyisokaurene => oryzalide A (rxn47050)